CSPG4: pathway-derived functional interactions
Reactome functional interaction network. Organism: Homo sapiens.

- CSPG4 is acted on by [catalysis] B3GALT6, B3GAT1, B3GAT2, B3GAT3, B4GALT7, CHPF, CHPF2, CHST11, CHST12, CHST13, CHST14, CHST15, CHST3, CHST7, CHST9, CHSY1, CHSY3, CSGALNACT1, CSGALNACT2, DSE, DSEL, UST, XYLT1, XYLT2.
- CSPG4 is acted on by [expression control] JUN.
- CSPG4 is functionally linked, without direction, to [same complex, shared input] ITGA3, ITGA4, ITGB1.
- CSPG4 is functionally linked, without direction, to [shared input] BCAN, BGN, CSPG5, DCN, NCAN, VCAN.